Regulator: NAIF1 (nuclear apoptosis inducing factor 1)
Species: Homo sapiens
Database: CollecTRI2
Regulator class: DNA-binding transcription factor
Content: signed links from curated resources and from text mining of abstracts (ExTRI2); counts in brackets are statements of an increase or a decrease

Repressed targets (4):
- MAPK8 (mitogen-activated protein kinase 8): ExTRI2; PMID 25432142
- MMP2 (matrix metallopeptidase 2): ExTRI2; PMID 25432142
- MMP9 (matrix metallopeptidase 9): ExTRI2; PMID 25432142
- PTK2 (protein tyrosine kinase 2): ExTRI2; PMID 25432142

Targets with no sign in the literature, given a negative sign by the database's default rules (3):
- CCND1 (cyclin D1): ExTRI2; PMID 24926661
- CDK1 (cyclin dependent kinase 1): ExTRI2; PMID 24926661
- CDKN1A (cyclin dependent kinase inhibitor 1A): ExTRI2; PMID 24926661
